cdpdag_BS (cpd29685) in ModelSEED biochemistry

BiGG cdpdag_SC

Formed in:
- CTP + 12dag3p_BS <=> PPi + cdpdag_BS (rxn30092)
- CTP + H+ + 0.01 Phosphatidate, yeast-specific <=> PPi + 0.01 cdpdag_BS (rxn30365)
Consumed in:
- L-Serine + cdpdag_BS <=> CMP + H+ + ps_BS (rxn30097)
- Phosphatidylglycerol + cdpdag_BS <=> CMP + Cardiolipin (rxn30102)
- Glycerol-3-phosphate + cdpdag_BS <=> CMP + pglyp_BS (rxn30183)
- L-Inositol + cdpdag_BS <=> CMP + Phosphatidylinositol (rxn30184)
- L-Serine + 0.01 cdpdag_BS <=> CMP + H+ + 0.01 ps_BS (rxn39089)